Ift80, Cblb mouse PMID:35733270
Organism: Mus musculus
Type: Gene Ontology causal activity model
Gene products: Cblb, Ift80

Activities:
1. activity of Ift80 [PMID 35733270]
   is causally upstream of or within osteoclast differentiation [PMID 35733270]
2. activity of Ift80 [PMID 35733270]
   is causally upstream of or within protein stabilization [PMID 35733270]
3. activity of Ift80 [PMID 35733270]
   is causally upstream of or within bone development [PMID 35733270]
4. activity of Ift80 [PMID 35733270]
   is causally upstream of or within proteasomal protein catabolic process [PMID 35733270]
5. activity of Ift80 [PMID 35733270]
   is causally upstream of or within protein ubiquitination [PMID 35733270]
6. activity of Ift80 [PMID 35733270]
   is causally upstream of or within canonical NF-kappaB signal transduction [PMID 35733270]
7. protein binding, enabled by Ift80 [PMID 35733270]
8. protein binding, enabled by Cblb [PMID 35733270]